Organism: Homo sapiens
Source: CollecTRI
Content: signed transcription factor to target gene interactions collected from curated and text-mined resources

Targets with no sign in the literature, counted as activated by default (7):
- AVP (arginine vasopressin): ExTRI; PMID 20850504, 24623760
- COMP (cartilage oligomeric matrix protein): ExTRI; PMID 17485346
- GHSR (growth hormone secretagogue receptor): ExTRI; PMID 20876580
- HBG2 (hemoglobin subunit gamma 2): ExTRI; PMID 18443038
- LEP (leptin): ExTRI; PMID 20876580
- PRKAA2 (protein kinase AMP-activated catalytic subunit alpha 2): ExTRI; PMID 20876580
- RB1 (RB transcriptional corepressor 1): ExTRI; PMID 20876580

Transcription factor: SON (SON DNA and RNA binding protein)
